Interactions of UNC-34 Enabled With Rac GTPases and the NIK Kinase MIG-15 in Caenorhabditis elegans Axon Pathfinding and Neuronal Migration
PMC1456253

Possible Caenorhabditis elegans genes, matched automatically to the figure's text: unc-73, mig-2, ced-10, rac-2, unc-34, mig-15, unc-115
